Automatic matches of the figure's words to Homo sapiens gene names (unchecked): GRIN1, GRIN2A, GRIN2B, GRIN2C, GRIN2D, GRIN3A, GRIN3B, FZD4, NMUR1, LPAR3, LGR6, MRGPRX3, MRGPRX4, GPR151, OXER1, GPRC6A, MRGPRX1, VN1R17P, GPR166P, GRM1, GRM2, GRM3, GRM4, GRM5, GRM6, GRM7, GRM8, CASR, GABBR1, GABBR2, GPR156, GPR158, GPR179, GPRC5A, GPRC5B, GPRC5C, GPRC5D, MTG1, FASTK, FOXD3-AS1

Caption: Timescale of cell signaling regulated by neurotransmitters and neuromodulators. In the brain, neurotransmitters and neuromodulators work as triggers activating several cell signaling pathways, depending on the specific receptor. Neurotransmitters like glutamate primarily initiate the activity of signaling pathways through direct ionic interactions. In addition, the flow of positively charged ions into post-synapses causes temporary depolarization of the postsynaptic membrane potential, namely excitatory postsynaptic potential (EPSP). Conversely, neuromodulators such as dopamine and acetylcholine undergo multiple processes, including the protein recruitment and complex formation of the G protein. G proteins exist as heterotrimers consisting of α, β and γ subunits. The α subunit is bound to GDP. When an agonist binds to a GPCR, which catalyzes the exchange of GDP for GTP on the α subunit. This causes a conformational change in the α subunit, leading to its dissociation from the βγ dimer. The dissociated subunits act as signal transducers. These complex steps for activating intracellular signaling contribute to slower and longer-lasting effects that spread out more broadly. NMDAR, N-methyl-D-aspartate (NMDA)-type glutamate receptor; AMPAR, α-amino-3-hydroxy-5-methyl-4-isoxazolepropionic acid (AMPA)-type glutamate receptor; GPCR, G protein-coupled receptor; GIRK, G protein-gated inwardly rectifying potassium channel; GDP, guanosine diphosphate; GTP, guanosine triphosphate
Paper: Neuromodulator regulation and emotions: insights from the crosstalk of cell signaling. Daisuke Tsuboi, et al. Front Mol Neurosci. 2024;17(NA). PMC10954900, F1
Pathway figure: Timescale of cell signaling regulated by neurotransmitters and neuromodulators
